Reactions and enzymes of one metabolic pathway
1. nicotinamide D-ribonucleotide + diphosphate = nicotinamide + 5-phospho-alpha-D-ribose 1-diphosphate
   enzyme: nicotinamide phosphoribosyltransferase (EC 2.4.2.12) [Homo sapiens NAMPT; Mus musculus Nampt]
   note: natural substrates
   ids: KEGG R01271; MetaCyc 2.4.2.12-RXN; SABIO-RK 1488; BRENDA BR44269
2. ATP + nicotinamide ribonucleotide = diphosphate + NAD+
   enzyme: ribosylnicotinamide kinase (EC 2.7.1.22) [Homo sapiens NMRK1, NMRK2; Mus musculus Nmrk1, Nmrk2; Saccharomyces cerevisiae S288C NRK1; Escherichia coli K-12 nadR]; nicotinamide-nucleotide adenylyltransferase (EC 2.7.7.1) [Homo sapiens NMNAT1, NMNAT2, NMNAT3; Mus musculus Nmnat1, Nmnat2, Nmnat3; Saccharomyces cerevisiae S288C NMA1, NMA2, POF1; Escherichia coli K-12 nadR; Arabidopsis thaliana NMNAT]; nicotinate-nucleotide adenylyltransferase (EC 2.7.7.18) [Homo sapiens NMNAT1, NMNAT2, NMNAT3; Mus musculus Nmnat1, Nmnat2, Nmnat3; Saccharomyces cerevisiae S288C NMA1, NMA2; Escherichia coli K-12 nadD; Arabidopsis thaliana NMNAT; Bacillus subtilis subsp. subtilis str. 168 nadD]
   note: natural substrates
   ids: KEGG R00137; MetaCyc 2.7.7.1-RXN; SABIO-RK 706; BRENDA BR47858
Gene names in square brackets are Swiss-Prot proteins with that EC number.

Pathway: NAD biosynthesis from nicotinamide (MetaCyc pathway; reactions matched in BKMS-react)